CHILD Syndrome
Source: PathBank, through Pathway Commons. Organism: Homo sapiens.
The pairs below are inferred automatically from reactions and complexes. Any citations are for those, not for the pair itself.

Binary relations derived from the pathway's reactions:
ACAT1 catalyses a step that precedes the step catalysed by ACAT2 [PMID 5725512, 15733928, 17371050]; HMGCS2 [PMID 676035, 3709573, 5725512, 7893153, 11479731, 17371050].
ACAT2 catalyses a step that precedes the step catalysed by ACAT1 [PMID 5725512, 15733928, 17371050]; HMGCS2 [PMID 1358203, 7893153, 15733928].
CYP51A1 catalyses a step that precedes the step catalysed by TM7SF2 [PMID 2007571, 3771545, 8619637, 11969204, 12618959, 16784888 and 1 more].
DHCR24 catalyses a step that precedes the step catalysed by CYP51A1, MSMO1; EBP [PMID 10391218, 10391219, 11519011, 14404284, 17984220, 19520779 and 2 more]; SC5D [PMID 3037232, 10344195, 10786622, 11519011, 12189593, 17984220 and 2 more].
EBP catalyses a step that precedes the step catalysed by DHCR24 [PMID 3037232, 9894009, 10391219, 11519011, 12133002, 17984220 and 2 more]; SC5D [PMID 2422166, 3997841, 9291139, 9894009, 10344195, 10391218 and 8 more].
FDFT1 catalyses a step that precedes the step catalysed by SQLE [PMID 7864626, 10666321, 10896663].
FDPS catalyses a step that precedes the step catalysed by GGPS1 [PMID 7295734, 9741684, 10026212, 16684881, 16698791, 33246356].
GGPS1 catalyses a step that precedes the step catalysed by FDPS [PMID 7295734, 9741684, 10026212, 16684881, 16698791, 33246356].
HMGCS2 catalyses a step that precedes the step catalysed by ACAT1 [PMID 676035, 3709573, 5725512, 7893153, 11479731, 17371050]; ACAT2 [PMID 1358203, 7893153, 15733928].
LSS catalyses a step that precedes the step catalysed by CYP51A1 [PMID 2007571, 3771545, 5918048, 8593458, 8619637, 11969204 and 2 more]; DHCR24 [PMID 1577721, 3356951, 3746668, 5918048, 8593458, 14404284 and 3 more].
MSMO1 catalyses a step that precedes the step catalysed by NSDHL [PMID 240818, 4401584, 7228857, 8663358, 10710235, 12829805 and 1 more].
MVD catalyses a step that precedes the step catalysed by FDPS [PMID 7295734, 8188698, 8626466, 9741684, 10026212, 16684881 and 2 more]; GGPS1 [PMID 6833883, 8626466, 9741684, 10026212, 16684881, 16698791 and 6 more].
NSDHL catalyses a step that precedes the step catalysed by HSD17B7 [PMID 4401584, 10710235, 11969204, 12829805, 14506130].
SC5D catalyses a step that precedes the step catalysed by DHCR24, EBP.
SQLE catalyses a step that precedes the step catalysed by LSS [PMID 5918048, 8593458, 10666321, 14766201].
TM7SF2 catalyses a step that precedes the step catalysed by DHCR24; MSMO1 [PMID 16784888].
4a-Carboxy-4b-methyl-5a-cholesta-8,24-dien-3b-ol is consumed under control of NSDHL.
Coenzyme A is consumed under control of ACAT1, ACAT2.
Each of acetoacetyl-CoA, acetyl-CoA is consumed under control of ACAT1, ACAT2, HMGCS2.
water is consumed under control of HMGCS2.
squalene is consumed under control of SQLE [PMID 10666321].
(S)-2,3-epoxysqualene is consumed under control of LSS [PMID 5918048, 8593458, 14766201, 17925399, 17925400, 18830876 and 1 more].
(3S)-3-hydroxy-3-methylglutaryl-CoA is consumed under control of HMGCR [PMID 2991281, 6833883, 17015489, 18216769].
hexadecanoic acid is consumed under control of LIPA, SOAT1.
(R)-5-diphosphomevalonic acid is consumed under control of MVD [PMID 6833883, 8188698, 8626466, 17015489, 18216769].
prenyl diphosphate is consumed under control of FDPS, GGPS1 [PMID 9741684, 10026212, 16684881, 33246356]; IDI1.
cholesterol is consumed under control of DHCR24, LIPA; SOAT1 [PMID 8049197, 8407899, 9020103, 9756920, 9857049, 10438503 and 4 more].
5alpha-cholesta-7,24-dien-3beta-ol is consumed under control of DHCR24 [PMID 3037232, 11519011, 17984220, 19520779, 19520780].
lanosterol is consumed under control of CYP51A1 [PMID 2007571, 3771545, 8619637, 11969204, 18694951, 20149798]; DHCR24 [PMID 1577721, 3356951, 3746668, 14404284, 23050906, 24095826].
isopentenyl diphosphate is consumed under control of FDPS, GGPS1, IDI1.
5alpha-cholest-7-en-3beta-ol is consumed under control of DHCR24; EBP [PMID 11111101]; SC5D [PMID 10344195, 10786622, 12189593, 12812989, 14404284, 26114596].
geranyl diphosphate is consumed under control of FDPS, GGPS1 [PMID 9741684, 10026212, 16684881].
2-trans,6-trans-farnesyl diphosphate is consumed under control of FDFT1.
(R)-5-phosphomevalonic acid is consumed under control of PMVK.
desmosterol is consumed under control of DHCR24 [PMID 6833883, 11519011, 17015489, 17984220, 18216769, 19520779 and 2 more].
cholesta-5,7-dien-3beta-ol is consumed under control of DHCR24, EBP, SC5D.
4,4-dimethyl-5alpha-cholesta-8,14,24-trien-3beta-ol is consumed under control of TM7SF2 [PMID 12618959, 16784888].
zymosterol is consumed under control of DHCR24 [PMID 11519011, 14404284, 17984220, 19520779, 19520780, 26114596]; EBP [PMID 2422166, 9894009, 10391218, 10391219, 12133002].
14-demethyllanosterol is consumed under control of DHCR24, MSMO1.
mevalonic acid is consumed under control of MVK [PMID 9392419].
Each of 7-dehydrodesmosterol, 24,25-dihydrolanosterol is consumed under control of DHCR24.
3-Keto-4-methylzymosterol is consumed under control of HSD17B7.
4a-Carboxy-4b-methyl-5a-cholesta-8,24-dien-3b-ol is used to produce 3-Keto-4-methylzymosterol.
Coenzyme A is used to produce acetyl-CoA.
acetoacetyl-CoA is used to produce (3S)-3-hydroxy-3-methylglutaryl-CoA, Coenzyme A, acetyl-CoA.
acetyl-CoA is used to produce (3S)-3-hydroxy-3-methylglutaryl-CoA, Coenzyme A, acetoacetyl-CoA.
water is used to produce (3S)-3-hydroxy-3-methylglutaryl-CoA, Coenzyme A.
squalene is used to produce (S)-2,3-epoxysqualene [PMID 1964954, 10666321].
(S)-2,3-epoxysqualene is used to produce lanosterol [PMID 5918048, 8593458, 14766201, 17925399, 17925400, 18830876 and 1 more].
(3S)-3-hydroxy-3-methylglutaryl-CoA is used to produce Coenzyme A, mevalonic acid.
hexadecanoic acid is used to produce cholesteryl ester, water.
(R)-5-diphosphomevalonic acid is used to produce isopentenyl diphosphate.
prenyl diphosphate is used to produce isopentenyl diphosphate; geranyl diphosphate [PMID 9741684, 10026212, 16684881, 33246356].
cholesterol is used to produce water; cholesteryl ester [PMID 4335615, 4340992, 8049197, 8407899, 9756920, 9829992 and 7 more]; desmosterol [PMID 11111101].
5alpha-cholesta-7,24-dien-3beta-ol is used to produce 5alpha-cholest-7-en-3beta-ol [PMID 7946524, 17984220, 19520779, 19520780]; 7-dehydrodesmosterol [PMID 3997841, 10344195, 12189593, 12812989].
lanosterol is used to produce 4,4-dimethyl-5alpha-cholesta-8,14,24-trien-3beta-ol [PMID 2007571, 3771545, 7946524, 8619637, 10405341, 11111101 and 2 more]; 24,25-dihydrolanosterol [PMID 14404284, 23050906, 24095826]; formic acid.
isopentenyl diphosphate is used to produce 2-trans,6-trans-farnesyl diphosphate, geranyl diphosphate, prenyl diphosphate.
5alpha-cholest-7-en-3beta-ol is used to produce 5alpha-cholesta-7,24-dien-3beta-ol [PMID 7946524]; 5alpha-cholest-8-en-3beta-ol [PMID 4475632, 5810070, 11111101, 12133002]; cholesta-5,7-dien-3beta-ol [PMID 10344195, 12189593, 12812989, 14404284, 26114596].
geranyl diphosphate is used to produce 2-trans,6-trans-farnesyl diphosphate.
2-trans,6-trans-farnesyl diphosphate is used to produce squalene.
(R)-5-phosphomevalonic acid is used to produce (R)-5-diphosphomevalonic acid.
desmosterol is used to produce cholesterol [PMID 6833883, 11111101, 11519011, 17015489, 17984220, 18216769 and 2 more].
cholesta-5,7-dien-3beta-ol is used to produce 5alpha-cholest-7-en-3beta-ol, 7-dehydrodesmosterol, 8-Dehydrocholesterol, calciol; cholesterol [PMID 9465114, 14404284, 15670717, 26114596].
4,4-dimethyl-5alpha-cholesta-8,14,24-trien-3beta-ol is used to produce 14-demethyllanosterol [PMID 7946524, 9878250, 11969204, 12618959, 16784888].
zymosterol is used to produce 5alpha-cholesta-7,24-dien-3beta-ol [PMID 2422166, 10391218, 10391219]; 5alpha-cholest-8-en-3beta-ol [PMID 9291139, 9638657, 11519011, 12162789, 14404284, 17984220 and 3 more].
14-demethyllanosterol is used to produce 4a-Carboxy-4b-methyl-5a-cholesta-8,24-dien-3b-ol [PMID 6299366, 7430141, 14653780]; 4,4-Dimethyl-5a-cholesta-8-en-3b-ol.
4alpha-methylzymosterol is used to produce zymosterol [PMID 11108725].
mevalonic acid is used to produce (R)-5-phosphomevalonic acid.
7-dehydrodesmosterol is used to produce desmosterol [PMID 9465114, 10329655, 11111101]; cholesta-5,7-dien-3beta-ol.
24,25-dihydrolanosterol is used to produce lanosterol.
3-Keto-4-methylzymosterol is used to produce 4alpha-methylzymosterol.
Each of ACAT1, ACAT2 controls production of Coenzyme A, acetoacetyl-CoA, acetyl-CoA.
CYP51A1 controls production of 4,4-dimethyl-5alpha-cholesta-8,14,24-trien-3beta-ol [PMID 2007571, 3771545, 8619637, 11969204, 20149798]; formic acid.
DHCR24 controls production of 4,4-Dimethyl-5a-cholesta-8-en-3b-ol, 5alpha-cholesta-7,24-dien-3beta-ol, 7-dehydrodesmosterol, cholesta-5,7-dien-3beta-ol, desmosterol, lanosterol; cholesterol [PMID 6833883, 11519011, 17015489, 17984220, 18216769, 19520779 and 2 more]; 5alpha-cholest-8-en-3beta-ol [PMID 11519011, 14404284, 17984220, 19520779, 19520780, 26114596]; 5alpha-cholest-7-en-3beta-ol [PMID 3037232, 11519011, 17984220, 19520779, 19520780]; 24,25-dihydrolanosterol [PMID 1577721, 3356951, 3746668, 14404284, 23050906, 24095826].
EBP controls production of cholesterol; 5alpha-cholesta-7,24-dien-3beta-ol [PMID 2422166, 9894009, 10391218, 10391219, 12133002]; 5alpha-cholest-8-en-3beta-ol [PMID 11111101].
FDFT1 controls production of squalene [PMID 1318747, 7864626, 10896663].
Each of FDPS, GGPS1 controls production of geranyl diphosphate [PMID 9741684, 10026212, 16684881, 33246356]; 2-trans,6-trans-farnesyl diphosphate.
HMGCR controls production of Coenzyme A, mevalonic acid.
HMGCS2 controls production of Coenzyme A; (3S)-3-hydroxy-3-methylglutaryl-CoA [PMID 1358203, 7893153, 11479731].
HSD17B7 controls production of 4alpha-methylzymosterol [PMID 12829805].
IDI1 controls production of prenyl diphosphate [PMID 8806705]; isopentenyl diphosphate.
LIPA controls production of cholesteryl ester, water.
LSS controls production of lanosterol [PMID 5918048, 8593458, 14766201, 17925399, 17925400, 18830876 and 1 more].
MSMO1 controls production of 4a-Carboxy-4b-methyl-5a-cholesta-8,24-dien-3b-ol.
MVD controls production of isopentenyl diphosphate.
MVK controls production of (R)-5-phosphomevalonic acid.
NSDHL controls production of 3-Keto-4-methylzymosterol.
PMVK controls production of (R)-5-diphosphomevalonic acid [PMID 6833883, 11111079, 14729858, 16519518, 17015489, 18216769].
SC5D controls production of 5alpha-cholest-7-en-3beta-ol; cholesta-5,7-dien-3beta-ol [PMID 10344195, 10786622, 12189593, 12812989, 14404284, 26114596].
SOAT1 controls production of water; cholesteryl ester [PMID 8049197, 8407899, 9756920, 10438503, 11584272, 15850387 and 2 more].
SQLE controls production of (S)-2,3-epoxysqualene [PMID 10666321].
TM7SF2 controls production of 14-demethyllanosterol [PMID 12618959, 16784888].
Coenzyme A reacts with acetoacetyl-CoA.
acetoacetyl-CoA reacts with acetyl-CoA, water.
acetyl-CoA reacts with water.
hexadecanoic acid reacts with cholesterol.
prenyl diphosphate reacts with isopentenyl diphosphate.
isopentenyl diphosphate reacts with geranyl diphosphate.

Genes (23): ACAT1, ACAT2, CYP51A1, DHCR24, EBP, FDFT1, FDPS, GGPS1, HMGCR, HMGCS2, HSD17B7, IDI1, LIPA, LSS, MSMO1, MVD, MVK, NSDHL, PMVK, SC5D, SOAT1, SQLE, TM7SF2
Small molecules (35): (3S)-3-hydroxy-3-methylglutaryl-CoA; (R)-5-diphosphomevalonic acid; (R)-5-phosphomevalonic acid; (S)-2,3-epoxysqualene; 14-demethyllanosterol; 2-trans,6-trans-farnesyl diphosphate; 24,25-dihydrolanosterol; 3-Keto-4-methylzymosterol; 4,4-Dimethyl-5a-cholesta-8-en-3b-ol; 4,4-dimethyl-5alpha-cholesta-8,14,24-trien-3beta-ol; 4a-Carboxy-4b-methyl-5a-cholesta-8,24-dien-3b-ol; 4alpha-methylzymosterol; 5alpha-cholest-7-en-3beta-ol; 5alpha-cholest-8-en-3beta-ol; 5alpha-cholesta-7,24-dien-3beta-ol; 7-dehydrodesmosterol; 8-Dehydrocholesterol; Coenzyme A; acetoacetyl-CoA; acetyl-CoA; calciol; cholesta-5,7-dien-3beta-ol; cholesterol; cholesteryl ester; desmosterol; formic acid; geranyl diphosphate; hexadecanoic acid; isopentenyl diphosphate; lanosterol; mevalonic acid; prenyl diphosphate; squalene; water; zymosterol